Organism: Escherichia coli O6:H1 (strain CFT073 / ATCC 700928 / UPEC)

Member: Elongation factor P, gene efp (c5232), UniProt P0A6N5
  Location: Cytoplasm
  Function: Involved in peptide bond synthesis. Alleviates ribosome stalling that occurs when 3 or more consecutive Pro residues or the sequence PPG is present in a protein, possibly by augmenting the peptidyl transferase activity of the ribosome. Modification of Lys-34 is required for alleviation.
  Evidence for the pathway: by sequence model
Member: Elongation factor protein EfpL, gene efpL (c2708), UniProt P0A6N9
  Location: Cytoplasm
  Function: Involved in peptide bond synthesis. Alleviates ribosome stalling at di-proline-containing sequences; in rare cases stalled nascent peptides lacking di-Pro can also be rescued.
  Evidence for the pathway: by sequence model

Pathway: polypeptide chain elongation (protein biosynthesis) in Escherichia coli O6:H1 (strain CFT073 / ATCC 700928 / UPEC).
